A KEGG ortholog group

Name of this ortholog: spore coat protein V
KEGG ortholog K06340
Symbol: cotV

Genes in model organisms:
Bacillus subtilis subsp. subtilis 168: cotV
